Protein complexes predicted from mass spectrometry experiments, hu.MAP 3.0, confidence level 5 of 6 (1 is the highest)
Organism: Homo sapiens
Each line gives the genes, then the name.

XRCC6, XRCC5, LIG4, WRN, C6orf136, CHD1L, PAXX -> Complex 10513.1
SNX3, TMTC4, FAM217B, SNX12 -> Complex 10514.1
DNAJC10, LTBP4, FBLN5 -> Complex 10515.1
ATP6V1G1, ATP6AP2, ATP6V1G2, ATP6V1B1, ATP6V1B2, ATP6V1C1, ATP6V0C, ATP6V1E1, ATP6V1A, ATP6V0D1, SLC14A1, TCIRG1, ATP6AP1, ATP6V1F, VMA21, CYBRD1, KIAA2013, VMA12, ATP6V0D2, ATP6V1C2, NCOA7, ATP6V0A1, ATP6V1E2, VMA22, SERINC2, ATP6V0A4, TBC1D24, DMXL1, ATP6V0A2, WDR7, ATP6V1D -> Complex 10516.1
DTNB, DMD, UTRN, SNTA1, SNTB2, SNTB1, INSYN1, TAGAP, SLAMF9, SNTG1, SNTG2, CTNNAL1, DTNA -> Complex 10517.1
MT1E, MT1G, MT1M -> Complex 10518.1
CCR2, DEFA6, POTEE -> Complex 10519.1
OR5H1, ATP5MC2, CLEC5A -> Complex 10520.1
MYH7B, ATP2C2, C5orf24, CHFR, PKNOX2 -> Complex 10521.1
CACNB4, CACNB3, CACNB1, CACNB2, CBARP, RBMXL3 -> Complex 10522.1
UBAP2L, UBAP2, YTHDF3, ZNF598, ZC3H7A -> Complex 10523.1
ZBTB33, TRIML2, SPEN -> Complex 10524.1
TRMU, CLPX, HSPD1, MMUT, FDXR, CPS1, CRAT, PPOX, ALDH18A1, CRYZ, LARS2, ACSF3, PREPL, AARS2, DARS2, MTHFD1L, ATP5MGL, CBR4, PDPR, CHDH, HSD17B8, TRIM43, ACSF2, FOXRED1, NARS2, GFM1, MCCC1, HDHD5, PPA2, MCCC2, IARS2, SIRT3, TMLHE -> Complex 10525.1
CYP19A1, CD200, CLCN5 -> Complex 10526.1
ENSA, ERCC1, XPA, SLX4, ERCC4 -> Complex 10527.1
KIF14, CCDC89, KIF20B -> Complex 10528.1
TBC1D3F, SH2B2, ZBTB49, GPSM1, RBM15B, WDR83, RIMS4, ZHX1 -> Complex 10529.1
GYPB, SPN, PTAFR, EIF2B2, EIF2B5, EIF2B1, ASIC2, BZW1, MAVS, CIP2A, IPO9, SEC62, EIF2B3, EIF2B4, EXOG, BZW2 -> Complex 10530.1
EFCAB7, TTC23, IQCE, TTC23L, RFFL, NRGN -> Complex 10531.1
SLC29A2, SLC22A9, LMF2, PAQR5 -> Complex 10532.1
TPST1, MANEA, MANEAL, PLB1, BAIAP2L2, CSGALNACT2, OLFM1, LMBRD1 -> Complex 10533.1
CIAO1, CLEC4C, BRF1, REV1, RCE1 -> Complex 10534.1
LANCL1, PCMT1, MYO7A, TLR1, FIGN, ALDH16A1, TLR6, DERA -> Complex 10535.1
CIBAR1, GPAA1, LYPD3, TMC4, CMTM4, DNAJC22, RFT1, ULBP2, TMEM245 -> Complex 10536.1
PJA2, PTTG1, ESPL1, DDX11 -> Complex 10537.1
SORBS3, ANKRD54, SLC39A1 -> Complex 10539.1
TP53I11, SELENOT, UQCC4, TMPPE, KTI12, GPR35 -> Complex 10540.1
AIFM1, TXN, SLC9A1, MGAT1, TOR1AIP1, CHCHD4, CAMTA1 -> Complex 10541.1
PLSCR1, NCAM1, DAZAP2, REEP1, SIGLEC9, LHFPL6 -> Complex 10542.1
MAP2, PRKACG, SPIN2A -> Complex 10543.1
MARK3, VEPH1, DLG5 -> Complex 10544.1
PPP1R15B, CYP19A1, CD200, SNX14 -> Complex 10545.1
TET3, P78358, NUP54, NUP58, NUP62CL -> Complex 10546.1
LYPLA2, IL12RB1, TUBB1, TCP11L1, COA3 -> Complex 10547.1
TCERG1, GH2, METAP1, KEAP1, ZNG1F, ZNG1B, ZNG1A -> Complex 10548.1
CYP26A1, KCNS3, DNAJC18, KCNQ5, SUCO -> Complex 10549.1
METTL3, RBM15B, METTL14 -> Complex 10550.1
WNT4, WNT7B, ZNG1C -> Complex 10551.1
C2CD2L, AXL, MST1R, PCDHB16, PCDHB7 -> Complex 10552.1
TSPAN9, SLC25A52, PDPN, EVA1B -> Complex 10553.1
